Source: MetaCyc pathway diagram

Processes:
1. H+ + α-D-glucopyranose 1-phosphate + dTTP <=> diphosphate + dTDP-α-D-glucose
   catalysed by: OleS; MtmD; NovV; MegL; glucose-1-phosphate thymidylyltransferase; Gtt; RmlA; GerD; RfbA (needs or is activated by Mg2+) (inhibited by dTDP-α-D-glucose, UDP-D-glucose, dTDP-β-L-rhamnose, diphosphate); JadQ; RfbA; RffH; DnmL
2. dTDP-α-D-glucose => dTDP-4-dehydro-6-deoxy-α-D-glucopyranose + H2O
   catalysed by: dTDP-glucose 4,6-dehydratase; MegM; DesIV; Gdh (needs or is activated by NAD+); OleE; RffG; JadT; DnmM; RfbB (needs or is activated by NAD+) (inhibited by R'C(R)SH, TDP-6-deoxy-D-glucose); dTDP-glucose-4,6-dehydratase; RmlB; Gdh (needs or is activated by NAD+) (inhibited by dTTP, dTDP); GerE; MtmE; RavE; NovT
3. NAD(P)H + H+ + dTDP-4-dehydro-6-deoxy-α-D-glucopyranose => NAD(P)+ + dTDP-α-D-fucopyranose
4. dTDP-α-D-fucopyranose <=> dTDP-D-β-fucofuranose
   catalysed by: dTDP-fucopyranose mutase

Pathway name: dTDP-β-D-fucofuranose biosynthesis

Identifier: PWY-7312
